Regulation network diagram of differentially expressed DEGs in phenylpropanoid biosynthesis pathway in alfalfa seeds treated with NaCl, CaCl2 and NaCl + CaCl2 for 7 days after germination
Study on the mechanism of exogenous CaCl2 regulating cell growth and development to alleviate salt tolerance of alfalfa (Medicago sativa). Huhu Liu, et al. Front Plant Sci. 2025;16(NA). PMC12261454, F7

Regulation network diagram of differentially expressed DEGs in phenylpropanoid biosynthesis pathway in alfalfa seeds treated with NaCl, CaCl2 and NaCl + CaCl2 for 7 days after germination. (According to the KEGG database and related literature, the pathway network diagram was drawn. The red border was the KEGG node of the up-regulated gene, and the yellow border was the KEGG node containing the up-regulated and down-regulated genes)
